3-Methyl-L-tyrosine (cpd31359) in ModelSEED biochemistry

formula C10H13NO3, charge 0, mass 195.0895; SMILES Cc1cc(C[C@H]([NH3+])C(=O)[O-])ccc1O; InChIKey MQHLULPKDLJASZ-QMMMGPOBSA-N

Synonyms: (2S)-2-ammonio-3-(4-hydroxy-3-methylphenyl)propanoate; (2S)-2-azaniumyl-3-(4-hydroxy-3-methylphenyl)propanoate; 3-methyltyrosine zwitterion

KEGG C20800; MetaCyc CPD-16511; ChEBI 78239

Formed in:
- S-Adenosyl-L-methionine + L-Tyrosine => S-Adenosyl-homocysteine + H+ + 3-Methyl-L-tyrosine (rxn44402, EC 2.1.1.304)
Consumed in:
- H2O2 + 3-Methyl-L-tyrosine => H2O + 3-Hydroxy-5-methyl-L-tyrosine (rxn40455, EC 1.11.2.5)